Type: protein
Organism: Homo sapiens

Targets:
[this protein] up-regulates the activity of AKT1 by phosphorylation. PMID 15068796
[this protein] up-regulates the activity of AKT2 by phosphorylation. PMID 15068796
[this protein] up-regulates the activity of PKN2 by phosphorylation at Thr816. PMID 10753910
[this protein] down-regulates the activity of ITGB3 by phosphorylation at Thr779. PMID 10896934
[this protein] down-regulates the activity of PDH (complex) by phosphorylation. PMID 16517405
[this protein] down-regulates PDHA1 by phosphorylation at Ser232. PMID 7782287
[this protein] down-regulates the activity of PDHA1 by phosphorylation at Ser300, Ser232, Ser293. PMID 11485553
[this protein] down-regulates PDHA2 by phosphorylation at Ser291. PMID 16436377

Regulator: PDK1
Identifier: Q15118
Protein name: [Pyruvate dehydrogenase (acetyl-transferring)] kinase isozyme 1, mitochondrial